Gluconeogenesis in Escherichia coli O6:K15:H31 (strain 536 / UPEC)

Class: Carbohydrate biosynthesis

Member: Fructose-1,6-bisphosphatase class 1, gene fbp (ECP_4481), UniProt Q0T9F7, EC 3.1.3.11
  beta-D-fructose 1,6-bisphosphate + H2O = beta-D-fructose 6-phosphate + phosphate [RHEA:11064]
  Cofactors: Mg(2+)
  Location: Cytoplasm
  Evidence for the pathway: by sequence model
Member: Phosphoenolpyruvate carboxykinase (ATP), gene pckA (ECP_3489), UniProt Q0TC64, EC 4.1.1.49
  oxaloacetate + ATP = phosphoenolpyruvate + ADP + CO2 [RHEA:18617]
  Cofactors: Mn(2+)
  Location: Cytoplasm
  Evidence for the pathway: by sequence model
Member: Glucose-6-phosphate isomerase, gene pgi (ECP_4243), UniProt Q0TA36, EC 5.3.1.9
  alpha-D-glucose 6-phosphate = beta-D-fructose 6-phosphate [RHEA:11816]
  Location: Cytoplasm
  Evidence for the pathway: by sequence model
Member: Triosephosphate isomerase, gene tpiA (ECP_4128), UniProt Q0TAE5, EC 5.3.1.1
  D-glyceraldehyde 3-phosphate = dihydroxyacetone phosphate [RHEA:18585]
  Location: Cytoplasm
  Evidence for the pathway: by sequence model
